Pathway: pyridoxal 5'-phosphate biosynthesis
Organism: Neurospora crassa (strain ATCC 24698 / 74-OR23-1A / CBS 708.71 / DSM 1257 / FGSC 987)

Class: Cofactor biosynthesis

Member: Probable pyridoxal 5'-phosphate synthase subunit pdx-1, gene pdx-1, UniProt Q9C1K6, EC 4.3.3.6
  aldehydo-D-ribose 5-phosphate + D-glyceraldehyde 3-phosphate + L-glutamine = pyridoxal 5'-phosphate + L-glutamate + phosphate + 3 H2O + H(+) [RHEA:31507]
  Function: Catalyzes the formation of pyridoxal 5'-phosphate from ribose 5-phosphate (RBP), glyceraldehyde 3-phosphate (G3P) and ammonia. The ammonia is provided by pdx-2. Can also use ribulose 5-phosphate and dihydroxyacetone phosphate as substrates, resulting from enzyme-catalyzed isomerization of RBP and G3P, respectively. Also plays an indirect role in resistance to singlet oxygen-generating photosensitizers.
